Phosphoglycerate kinase (gene PGK, UniProt Q1J4X9, HMDBP13057)

Organism: Streptococcus pyogenes MGAS10750
EC: 2.7.2.3
Domains: PGK (PF00162)

Pathways:
Biosynthesis of amino acids (map01230); Biosynthesis of secondary metabolites (map01110); Carbon metabolism (map01200); glycolysis; Glycolysis / Gluconeogenesis (map00010); Microbial metabolism in diverse environments (map01120)

Gene Ontology:
Biological process: glycolysis
Cellular component: cytoplasm
Molecular function: ATP binding; phosphoglycerate kinase activity

References:
PMID 16636287